TBXA2R
Organism: Homo sapiens
Protein name: Thromboxane A2 receptor

Ligands in cell-cell communication lists:
- GNAI2 (Guanine nucleotide-binding protein G(i) subunit alpha-2): listed by CellTalkDB, EMBRACE (via LIANA), LIANA consensus, LRdb, OmniPath ligrecextra, Ramilowski 2015, connectomeDB2020, iTALK; plasma membrane ligand; literature supported; PMID 16212421
- TGM2 (Protein-glutamine gamma-glutamyltransferase 2): listed by CellTalkDB, EMBRACE (via LIANA), LIANA consensus, LRdb, NicheNet v2, OmniPath ligrecextra, Ramilowski 2015, iTALK; putative; PMID 32196115
- GHRL (Appetite-regulating hormone): listed by CellPhoneDB (via LIANA), CellTalkDB, LIANA consensus, NicheNet v1, NicheNet v2; predicted; PMID 32103204
- TBXAS1 (Thromboxane-A synthase): listed by OmniPath ligrecextra, Pavlicev 2017; PMID 34949672
- Thromboxane A2: listed by MEBOCOST, MetaLinksDB; metabolite receptor; metabolite activation; metabolite binding; score 999; metabolite inhibition; PMID 9774254
- (-)-Morphine: listed by MetaLinksDB; metabolite binding; score 382
- 2-Arachidonyl Glycerol ether: listed by MetaLinksDB; metabolite binding; score 205
- AGT (Angiotensinogen): listed by NicheNet v1; predicted
- AVP (Vasopressin-neurophysin 2-copeptin): listed by NicheNet v1; predicted
- Acetaldehyde: listed by MetaLinksDB; metabolite binding; score 322
- Acetylcholine: listed by MetaLinksDB; metabolite activation; score 995
- Adenosine: listed by MetaLinksDB; metabolite binding; score 570
- Alfentanil: listed by MetaLinksDB; metabolite binding; score 273
- Amitriptyline: listed by MetaLinksDB; metabolite binding; score 286
- Amoxapine: listed by MetaLinksDB; metabolite binding; score 214
- Amphetamine: listed by MetaLinksDB; metabolite binding; score 275
- Anandamide: listed by MetaLinksDB; metabolite binding; score 211
- CCK (Cholecystokinin): listed by NicheNet v1; predicted
- Carvedilol: listed by MetaLinksDB; metabolite binding; score 274
- Chlorpromazine: listed by MetaLinksDB; metabolite binding; score 267
- Ciprofloxacin: listed by MetaLinksDB; metabolite binding; score 282
- Clenbuterol: listed by MetaLinksDB; metabolite binding; score 276
- Cyclohexylamine: listed by MetaLinksDB; metabolite binding; score 307
- D-Mannose: listed by MetaLinksDB; metabolite binding; score 322
- Desipramine: listed by MetaLinksDB; metabolite binding; score 280
- Dopamine: listed by MetaLinksDB; metabolite binding; score 274
- EDN1 (Endothelin-1): listed by NicheNet v1; predicted
- EDN2 (Endothelin-2): listed by NicheNet v1; predicted
- EDN3 (Endothelin-3): listed by NicheNet v1; predicted
- F2 (Prothrombin): listed by NicheNet v1; predicted
- GAST (Gastrin): listed by NicheNet v1; predicted
- GCG (Pro-glucagon): listed by NicheNet v1; predicted
- GNA13 (Guanine nucleotide-binding protein subunit alpha-13): listed by Cellinker (via LIANA)
- GNRH1 (Progonadoliberin-1): listed by NicheNet v1; predicted
- GRP (Gastrin-releasing peptide): listed by NicheNet v1; predicted
- Glyburide: listed by MetaLinksDB; metabolite binding; score 921; metabolite inhibition
- Glycine: listed by MetaLinksDB; metabolite binding; score 283
- Guanosine diphosphate: listed by MetaLinksDB; metabolite binding; score 900
- Guanosine triphosphate: listed by MetaLinksDB; metabolite binding; score 931
- HCRT (Hypocretin neuropeptide precursor): listed by NicheNet v1; predicted
- HPGDS (Hematopoietic prostaglandin D synthase): listed by Pavlicev 2017
- Histamine: listed by MetaLinksDB; metabolite binding; score 972; metabolite activation
- Indomethacin: listed by MetaLinksDB; metabolite binding; score 988; metabolite inhibition
- NMB (Neuromedin-B): listed by NicheNet v1; predicted
- NPFF (Pro-FMRFamide-related neuropeptide FF): listed by NicheNet v1; predicted
- NTS (Neurotensin/neuromedin N): listed by NicheNet v1; predicted
- Norepinephrine: listed by MetaLinksDB; metabolite binding; score 963
- Nortriptyline: listed by MetaLinksDB; metabolite binding; score 286
- OXT (Oxytocin-neurophysin 1 proprotein): listed by NicheNet v1; predicted
- Oxymetazoline: listed by MetaLinksDB; metabolite binding; score 270
- PA(16:0/16:0): listed by MetaLinksDB; metabolite binding; score 322
- PE(16:0/16:0): listed by MetaLinksDB; metabolite binding; score 322
- PMCH (Pro-MCH): listed by NicheNet v1; predicted
- PROK1 (Prokineticin-1): listed by NicheNet v1; predicted
- PTGES (Prostaglandin E synthase): listed by Pavlicev 2017
- PTGIS (Prostacyclin synthase): listed by Pavlicev 2017
- PTGS1 (Prostaglandin G/H synthase 1): listed by Pavlicev 2017
- PTGS2 (Prostaglandin G/H synthase 2): listed by Pavlicev 2017
- Palmitic acid: listed by MetaLinksDB; metabolite binding; score 945; metabolite activation
- Polyoxyethylene 40 monostearate: listed by MetaLinksDB; metabolite binding; score 287
- Prazosin: listed by MetaLinksDB; metabolite binding; score 366
- Prostaglandin E1: listed by MetaLinksDB; metabolite binding; score 640
- Prostaglandin E2: listed by MetaLinksDB; metabolite activation; metabolite binding; score 977
- Prostaglandin H2: listed by MetaLinksDB; metabolite binding; score 989
- QRFP (Orexigenic neuropeptide QRFP): listed by NicheNet v1; predicted
- Retinal: listed by MetaLinksDB; metabolite binding; score 322
- SAA1 (Serum amyloid A-1 protein): listed by NicheNet v1; predicted
- Serotonin: listed by MetaLinksDB; metabolite binding; score 956
- TRH (Pro-thyrotropin-releasing hormone): listed by NicheNet v1; predicted
- TXA2 (made or released through TBXAS1): listed by CellChatDB v2; Prostaglandin signalling; non-protein signaling; PMID 34949672, 9087816
- Tamsulosin: listed by MetaLinksDB; metabolite binding; score 325
- Thioproperazine: listed by MetaLinksDB; metabolite binding; score 275
- ThromboxaneA2 (made or released through TBXAS1): listed by CellPhoneDB v5; Signaling by Thromboxane; ligand-receptor
- Thymidine: listed by MetaLinksDB; metabolite binding; score 205
- Trazodone: listed by MetaLinksDB; metabolite binding; score 209
- Trehalose: listed by MetaLinksDB; metabolite binding; score 322
- UTS2 (Urotensin-2): listed by NicheNet v1; predicted
- UTS2B (Urotensin-2B): listed by NicheNet v1; predicted
- Uridine 5'-diphosphate: listed by MetaLinksDB; metabolite binding; score 917
- Valsartan: listed by MetaLinksDB; metabolite binding; score 417; metabolite activation
- XCL1 (Lymphotactin): listed by NicheNet v1; predicted
- XCL2 (Cytokine SCM-1 beta): listed by NicheNet v1; predicted
- beta-Ionone: listed by MetaLinksDB; metabolite binding; score 322